titanium dioxide (part 5 of 13)
Mus musculus, Comparative Toxicogenomics Database, MeSH C009495

- Ncaph2, Nck2, Nckap5l, Ncln, Ncoa2, Ncoa3, Ncor2, Ndc1, Nde1, Ndel1, Ndn, Ndrg1, Ndst2, Ndufa1, Ndufa6, Necap1, Nedd4l, Negr1, Nek7, Nell2, Neurl1a, Neurl1b, Neurod2, Neurog3, Nf2, Nfatc1, Nfatc3, Nfatc4, Nfib, Nfrkb, Nhlh2, Nhlrc2, Nhp2, Nhs, Nhsl2, Nhsl3, Niban3, Ninj1, Nipa1, Nipa2, Nkain2, Nkd2, Nkx2-1, Nkx2-4, Nkx2-5, Nkx2-9, Nkx6-1, Nkx6-2, Nkx6-3, Nlk, Nmt2, Nnat, Nog, Nol12, Nolc1, Nono, Nos3, Npas1, Npas3, Npb, Nploc4, Npnt, Npr1, Npy, Nr1d1, Nr1h2, Nr2c2, Nr2e1, Nrarp, Nrf1, Nrg2, Nrk, Nrxn1, Nsun5, Nt5c2, Nt5dc3, Ntan1, Ntn1, Ntn5, Ntng1, Ntpcr, Ntrk1, Nubp1, Nudc, Nudt16, Nudt19, Nudt6, Nufip2, Nup160, Nup188, Nup210, Nxn, Nxnl2, Nxph3, Nyx, Obscn, Odf2l, Ogg1, Olfm1, Olig2, Onecut2, Osbpl9, Otop1, Otp, Otub2, Otud7a, P3h4, P4ha1, Pabpn1, Pacsin1, Pafah1b3, Pak2, Palld, Pank4, Tent2, Tent4b, Papss2, Prkn, Parp6, Parp8, Patj, Pax5, Pbx3, Pccb, Pcdh10, Pcdh19, Pcdh7, Pcm1, Pcnt, Pcnx1, Pcsk1n, Pcyox1l, Pdap1, Pdcd10, Pde3b, Pde5a, Pdgfa, Pdha1, Pdk1, Pdk3, Pdpk1, Pdx1, Pdzd4, Peg3, Perp, Pfn1, Pgm1, Pgm2, Pgrmc2, Phactr2 (PMID 35295148)
- Phactr3, Phf13, Phf19, Phf20l1, Phf21b, Phf23, Phlda1, Phldb1, Phlpp1, Phlpp2, Phox2a, Phpt1, Phrf1, Phtf2, Pi4k2b, Pias1, Pias4, Piezo1, Piga, Pigf, Pik3ip1, Pim3, Pip5k1c, Pitpnb, Pitpnc1, Pitpnm1, Pitx1, Pja1, Pkd1, Pknox2, Pkp4, Plagl1, Plbd2, Plcg2, Plcxd2, Plec, Plekha1, Plekha5, Plekhj1, Plppr4, Plscr1, Plvap, Plxnb1, Plxnb2, Plxnd1, Pmf1, Pnn, Pno1, Podxl, Pofut4, Pogk, Pogz, Polq, Polr1b, Polr2c, Polr2h, Pom121l2, Por, Pou3f1, Pou3f3, Pou3f4, Pou6f1, Pparg, Ppargc1b, Ppfia3, Ppia, Ppib, Ppm1a, Ppm1e, Ppm1j, Ppp1cb, Ppp1r16a, Ppp1r16b, Ppp1r2, Ppp1r3d, Ppp1r3f, Ppp1r9b, Ppp2r2a, Ppp2r2c, Ppp2r3a, Ppp2r5b, Ppp3cc, Ppp4r1l-ps, Praf2, Prag1, Prdm11, Prdm12, Prdm16, Prdm2, Prdm5, Prdm6, Prdm8, Prep, Prex2, Prickle1, Prkaa2, Prkag2, Prkar1b, Prkar2a, Prkce, Prmt3, Prodh, Prps1, Prr14, Prr5, Prr7, Prrg4, Prss16, Prss36, Psd, Psip1, Psmb1, Psmb4, Psmb7, Psmc3, Psmc4, Psmd12, Pspc1, Ptch1, Ptchd1, Ptchd3, Ptger1, Ptgfrn, Ptgir, Ptk7, Ptma, Ptpn12, Ptpn3, Ptpn5, Ptprd, Ptpre, Ptprj, Ptprm, Ptprn, Ptprn2, Ptpro, Ptprs, Ptpru, Cavin1, Nectin1, Pxmp2, Pygb, Pyy, Qser1, Rab11fip5, Rab14, Rab21, Rab22a, Rab2a, Rab31 (PMID 35295148)
- Rab5b, Rab6b, Rab9, Rabl2, Rac1, Rai1, Ralgapb, Raly, Ran, Rap1gap2, Rapgef1, Rapgef5, Rapgef6, Rapgefl1, Rara, Rarres1, Rasal1, Rasl11b, Rassf5, Rax, Rbbp4, Rbbp7, Rbfa, Rbfox3, Rbm15, Rbm15b, Rbm20, Rbm27, Rbm39, Rbm42, Rbm6, Rbm7, Rbms1, Rbmx2, Rbpj, Rbpms2, Rcbtb2, Rcn1, Rcor1, Recql, Recql4, Reep1, Rem1, Rem2, Renbp, Repin1, Rere, Rev1, Rev3l, Rexo1, Rexo4, Rfc5, Rflna, Rfx1, Rfx2, Rgl2, Rgma, Rgs12, Rgs20, Rgs6, Rgs9bp, Rhbdl3, Rhoa, Rhob, Rhobtb1, Rhoq, Rhot2, Ric8a, Rilpl2, Rimkla, Rims1, Carmil2, Rnaseh2c, Rnf113a1, Rnf126, Rnf138, Rnf182, Rnf2, Rnf220, Rngtt, Rock1, Rogdi, Rp9, Rpl10a, Rpl22, Rpl35, Rpn1, Rps15a, Rps19, Rps27l, Rps5, Rps6ka3, Rps6ka4, Rps7, Rrp1b, Rrp36, Rsf1, Rsph6a, Rtl5, Rtl6, Rtn2, Rtn4rl1, Rtn4rl2, Rundc3b, Runx2, Runx3, Rxfp3, Rxra, S1pr2, Sacs, Sae1, Safb, Sall1, Sall3, Sall4, Samd14, Samd5, Sart3, Satb2, Scaf1, Scaf11, Scai, Scamp4, Scaper, Schip1, Scin, Scn5a, Scrib, Scrt1, Scrt2, Scube1, Sdcbp, Sdf2l1, Sdf4, Sec22a, Selenom, Sema4c, Senp7, Serac1, Serbp1, Serf2, Serpinb6a, Sertad2, Setd3, Setd4, Setd7, Sf1, Sfi1, Sfmbt1, Sfrp1 (PMID 35295148)
- Sft2d3, Sgcz, Sgms1, Sgpl1, Sgsm1, Sh2b3, Sh3pxd2a, Shank1, Shb, Shisa2, Shisa7, Shisal2a, Shox2, Shroom3, Shroom4, Sik3, Sin3a, Sirpa, Six2, Six3, Six3os1, Skor1, Skp1, Slc12a5, Slc16a3, Slc1a2, Slc22a23, Slc25a11, Slc25a25, Slc25a28, Slc25a3, Slc25a46, Slc26a11, Slc26a4, Slc27a1, Slc2a13, Slc30a3, Slc30a5, Slc31a2, Slc32a1, Slc35a2, Slc35b3, Slc35d3, Slc35f1, Slc38a4, Slc39a13, Slc39a3, Slc39a6, Slc44a1, Slc46a1, Slc4a11, Slc4a3, Slc6a1, Slc6a8, Slc6a9, Slc7a6os, Smad1, Smad7, Smarca2, Smarce1, Smc6, Ppp4r3a, Smg1, Smo, Smox, Sms, Smyd2, Smyd4, Snai1, Snapc4, Sncb, Snn, Snph, Snrpc, Sntg1, Snx1, Snx13, Snx22, Snx3, Snx6, Socs7, Sod2, Sod3, Son, Sorbs3, Sorcs1, Sos2, Sowaha, Sowahb, Sowahd, Sox11, Sox14, Sox17, Sox21, Sox3, Sox7, Sox9, Sp4, Sp6, Sp8, Spag5, Spast, Spata1, Afg2a, Spc25, Spef1, Spen, Spg21, Sphk2, Spint1, Spred2, Spryd3, Spsb4, Sptan1, Sptbn4, Sptlc2, Spty2d1, Sqstm1, Src, Srd5a3, Srebf2, Srf, Srp72, Srrd, Srrm2, Srsf1, Srsf12, Srsf2, Srsf4, Srsf5, Ss18, Ssbp2, Ssc4d, Ssh2, Ssna1, Sstr1, Ssu72, Ssx2ip, St3gal2, St6gal1, St6gal2, St6galnac3, St6galnac6, Stab2, Stac2, Stard10, Stard3nl, Stard8, Steap1, Stim2, Stk25 (PMID 35295148)
- Stk31, Stk32c, Stk33, Ston2, Strn3, Stx1a, Stx1b, Stxbp5, Sucla2, Sumo2, Sun1, Supt16, Susd3, Suv39h1, Svop, Swap70, Sycp1, Sycp2, Sycp3, Syndig1, Syne2, Syngr2, Syngr3, Synj1, Synm, Syt14, Syt2, Tada3, Taf12, Taf3, Taf5l, Taf7l, Taf9b, Tanc2, Taok1, Tax1bp1, Tbc1d1, Tbc1d14, Tbc1d20, Tbkbp1, Tbl2, Tbr1, Tbx1, Tbx2, Tcea3, Eloa, Tcerg1, Tcerg1l, Tcf19, Tcf25, Tcf7l2, Tfap2b, Tchh, Tcp11, Tead2, Tef, Terf2, Tesc, Tex264, Tfap2a, Tfcp2l1, Tfg, Tfip11, Tgfa, Tgfb1, Thap3, Thap4, Thoc2, Thoc3, Tiam1, Timm13, Timm17b, Tipin, Tlcd4, Tll1, Tlx2, Tlx3, Tm9sf1, Tmed3, Tmed8, Tmeff2, Tmem108, Tmem129, Tmem132e, Tmem151a, Tmem151b, Tmem158, Tmem164, Tmem167b, Tmem178, Tmem184b, Tmem192, Tmem201, Tmem203, Tmem208, Tmem229a, Tmem229b, Tmem39b, Tmem41b, Tmem44, Tmem47, Rxylt1, Tmem54, Tmem60, Tmem80, Tmprss12, Tmtc4, Tmub1, Tmx1, Tmx4, Tnc, Tnfrsf21, Tnfsf11, Tnik, Tnks, Tnrc6b, Tnrc6c, Tns3, Tomm70a, Tonsl, Top2b, Tor2a, Tpd52l2, Tpp2, Tppp, Tra2b, Trappc2l, Trappc6b, Tril, Trim27, Trim36, Trim45, Trim47, Trim52, Trim67, Trim71, Trio, Triobp, Trip11, Trip12, Trmt10c, Trp73, Trpc3, Trpc4ap, Trpc6, Trpm4, Trrap, Tsc2, Tsc22d1, Tsc22d3 (PMID 35295148)
- Tsen2, Tsg101, Tspan17, Tspan2, Tspan5, Ttc28, Emc2, Ttc7, Ttll1, Ttll5, Ttyh2, Tusc3, Tvp23b, Twist1, Txlng, Tysnd1, Ubac1, Ube2a, Ube2d1, Ube2o, Ube2ql1, Ube3c, Ubfd1, Ubqln4, Ubr3, Ubtd1, Ubtd2, Ubxn4, Ubxn7, Uhmk1, Bltp3b, Uhrf2, Ulk2, Unc119, Unc13a, Unc5b, Unc5d, Unc80, Uncx, Unk, Upf1, Upf3a, Uqcc1, Uqcrc1, Uqcrq, Urgcp, Usf2, Usp10, Usp11, Usp19, Usp22, Usp33, Usp35, Usp40, Usp44, Usp49, Utp4, Vat1, Vav2, Vcan, Vcl, Vgf, Vim, Vipr2, Vkorc1l1, Vmac, Vps13a, Vps18, Chmp3, Vps26a, Vps45, Vps54, Vstm2b, Vwa5b2, Wac, Wbp1l, Wdr11, Wdr4, Wdr55, Wdr81, Cfap43, Wdtc1, Wee1, Wipi2, Wnt10a, Wnt3a, Wnt7a, Wrnip1, Wsb1, Wscd1, Wt1, Wwc2, Wwp1, Xiap, Xist, Xkr7, Xpr1, Atp23, Ybx3, Yipf6, Ythdc1, Ythdf2, Ywhag, Ywhaz, Yy1, Zbtb10, Zbtb16, Zbtb17, Zbtb22, Zbtb25, Zbtb33, Zbtb4, Zbtb43, Zbtb47, Zbtb5, Zbtb7a, Zbtb7b, Zbtb7c, Zc3h12a, Zc3h12b, Tut4, Zcchc2, Zcchc3, Zcchc4, Zdhhc15, Zdhhc17, Zdhhc5, Zdhhc8, Zfhx2, Zfhx3, Zfp1, Zfp13, Zfp213, Zfp217, Zfp248, Zfp26, Zfp275, Zfp276, Zfp282, Zfp324, Zfp354a, Zfp358, Zfp385b, Zfp395, Zfp423, Zfp446, Zfp503, Zfp511, Zfp516, Zfp523 (PMID 35295148)
- Zfp53, Zfp532, Zfp574, Zfp580, Zfp622, Zfp629, Zfp64, Zfp644, Zfp647, Zfp653, Zfp664, Zfp667, Zfp672, Zfp689, Zfp711, Zfp748, Zfp768, Zfp771, Zfp775, Zfp777, Zfp787, Zfp799, Zfp81, Zfp82, Zfp827, Zfp865, Zfp871, Zfp92, Zfp963, Zfpm2, Zfx, Zhx2, Zic3, Zic4, Zmat1, Zmym3, Zmym4, Zmynd8, Zfp512b, Zswim5, Zyg11a (PMID 35295148)

Titanium dioxide results in increased methylation of promoter:
- Abca2, Abca5, Abcc8, Abhd3, Abi2, Acaa1b, Acbd3, Acot7, Pxylp1, Acsl4, Actr2, Adam22, Adamts1, Adamts19, Adamts3, Adamtsl3, Adap2, Adcy8, Adh5, Adipor1, Adrb2, Adsl, Adss1, Afap1l1, Ago3, Ak4, Akap1, Aldh7a1, Alg13, Alk, Als2cl, Ankrd10, Ankrd11, Ankrd13d, Ankrd37, Ankrd44, Anks3, Ano6, Ap3m2, Ap5m1, Apoo, Arap2, Arc, Arhgap10, Arhgap33, Arhgap42, Arhgef16, Arid1a, Arid1b, Arl15, Arrb2, Asic2, Asnsd1, Asphd2, Asxl1, Atp1b1, Atp5f1e, Atp6v1c1, Atxn1, Atxn1l, B4galnt3, Adgrb3, Bambi, Barhl2, Bbc3, Bbs10, Bcap29, Bcl11a, Bcl11b, Bcl3, Bcl6, Bcor, Bcorl1, Bend6, Bhlhe23, Bicd2, Birc5, Bmp6, Brd2, Bri3, Brwd1, Bsdc1, Bsg, Btg3, C1galt1, C1galt1c1, C1ql1, C1ql3, C1ql4, Cacna1a, Hpca, Cacnb1, Cacng2, Cacng4, Cadps2, Calr3, Camk2n1, Capn5, Capn7, Capzb, Ca2, Carhsp1, Casd1, Cask, Cblc, Zng1, Cbx4, Cbx8, Ccdc112, Yju2b, Ccdc15, Ccdc50, Ccdc85c, Ccdc9, Ccne1, Ccne2, Ccnj, Ccno, Cd47, Cd9, Cdc34, Cdc42bpa, Cdc42ep1, Cdc42ep3, Cdc42ep4, Cdc6, Cdca4, Cdh24, Cdk17, Cdk6, Cdkn2a, Cdkn3, Cebpd, Cecr2, Celsr2, Cep55, Cep72, Cercam, Cfl2, Cggbp1, Chd1l, Chd7, Chid1, Chrdl2, Chst2, Chst3, Chst5, Cic, Cited1, Cldn11, Clspn (PMID 35295148)
- Clstn2, Cmtm8, Cndp2, Cnnm3, Cnot2, Cnot3, Cnot4, Cobll1, Col16a1, Col27a1, Comp, Coro1c, Cpne5, Cpsf2, Creb3l2, Crmp1, Crocc, Cse1l, Ctbp1, Ctnnb1, Cul1, Cux2, Cxcl16, Cyp46a1, Dact1, Dap, Dbnl, Dcaf12l1, Dcakd, Dcbld2, Dchs1, Ddi2, Degs1, Dgki, Dhdds, Dhdh, Disp3, Dleu2, Dlg5, Dll1, Dmbx1, Dmrt2, Dmrta2, Dnaaf5, Dnajb9, Dnajc22, Dot1l, Dpy30, Dscam, Dstn, Dtnb, Dusp11, Dusp7, Dusp9, Dynll1, Dynll2, E2f7, E2f8, Ebf2, Eef1a1, Eef1a2, Eef1e1, Efhd1, Efhd2, Efna3, Efnb2, Egr2, Eif4a3, Eif5a, Ell, Emx1, Enc1, Ep300, Epas1, Ercc1, Ercc6l, Eri3, Errfi1, Esd, Esrp1, Esyt2, Ethe1, Evl, Exoc7, Eya4, Fads3, Eeig2, Otulinl, Otulin, Fam110c, Fam117b, Fam131b, Nalf1, Antkmt, Fam184b, Fam193b, Tent5a, Fam53a, Fam53b, Tlcd3a, Sinhcaf, Fam76a, Fam78a, Fan1, Fat4, Fbxo32, Fbxo47, Fbxw7, Fcgr3, Fez2, Fezf1, Fezf2, Fgd1, Fgd5, Fgf10, Fgf12, Fgf9, Fgfr1, Fgfr4, Fign, Fiz1, Fkbp2, Fkbp9, Flot1, Foxp1, Fubp3, Fzd8, G3bp2, Gabre, Gadd45b, Gadd45g, Galnt14, Galnt16, Galnt4, Garem1, Gata2, Gatad2a, Castor2, Gbe1, Gca, Gdf10, Gdf6, Gdf7, Gdnf, Gfi1, Gfra1, Gfra2, Ghr, Gins2, Glp1r (PMID 35295148)
- Glrb, Glt28d2, Gltp, Gnal, Golga5, Gpatch8, Gpc4, Adgra3, Gpr146, Gpr68, Gprin3, Gpsm1, Gpx4, Tamalin, Grb10, Grem1, Grin2a, Gse1, Gtf2i, Gtf3c6, H1f0, H6pd, Hace1, Hadh, Hand1, Hcfc1, Hcn4, Hcrtr1, Hdac6, Hdgfl3, Heatr3, Hexim2, Hey2, Hic1, Hic2, Hivep2, Hmga1, Hmx3, Hnrnpd, Hnrnpf, Hnrnph1, Hnrnpl, Hnrnpm, Homez, Hoxa11, Hoxa13, Hoxd1, Hoxd8, Hp1bp3, Hrh2, Hs6st2, Hsf5, Hsp90aa1, Hspa2, Hspa4l, Htatsf1, Id2, Igsf9, Ihh, Ikzf1, Ing2, Inpp5e, Iqgap2, Iqsec3, Irf2bp2, Irs1, Irs2, Itga4, Itpk1, Jade2, Jdp2, Jpx, Kat6a, Katna1, Kcna2, Kcna3, Kcnb1, Kcnd3, Kcnh1, Kcnh3, Kcnh4, Kcnip2, Kcnip3, Kcnj11, Kcnk5, Kcnma1, Kcnmb4, Kcnn1, Kcnn2, Kcns3, Kdm2a, Kdm2b, Kdm7a, Kdr, Kif14, Kif1a, Kif21a, Kis2, Klf11, Klf13, Klf4, Klf9, Klhl26, Kmt5a, Kpnb1, Krt18, L3mbtl3, Lamc1, Larp1b, Larp4, Lasp1, Lcorl, Ldha, Lef1, Lemd1, Lemd2, Lemd3, Leprot, Lgr6, Lhx6, Limch1, Limk1, Lin54, Lin7b, Lipe, Lipg, Lman2l, Lmo1, Lmo4, Lmo7, Lmx1b, Lpar1, Lpcat2, Lpgat1, Adgrl3, Lrba, Lrfn2, Lrp1, Carmil1, Lrrc4, Lrrc8b, Lrrfip2, Lrtm2, Lsm11, Lsm14b, Ltbp4, Luzp1, Ly75, Lypd6b, Lyplal1 (PMID 35295148)
- Macroh2a1, Mafa, Mageh1, Magi2, Malat1, Malt1, Man1c1, Map3k5, Map4k4, Map7, Mapre2, Marchf2, Marchf6, Marchf7, Marcksl1, Mast3, Matk, Matn2, Mccc2, Mdga1, Med13l, Mei4, Memo1, Metrn, Mettl13, Mex3b, Oga, Mgll, Mid1ip1, Mier1, Minpp1, Mir124a-1, Mir181c, Mir1900, MIR193, Mir1945, Mir1963, Mir1966, Mir199b, Mir203, Mir26b, Mir3058, Mir3093, Mir3101, Mir322, Mir686, Mir9-3, Mirlet7a-1, Mrtfb, Mllt6, Mmp17, Mnx1, Mob1b, Morn2, Mpp1, Mpp2, Mrpl58, Mrps14, Msh3, Msh6, Msl3, Mtap, Mtfr1l, Mtmr1, Mtmr10, Bloc1s5, Mxd3, Mxi1, Mycl, Mycn, Myh9, Naa35, Nanos1, Ncln, Nde1, Ndufa13, Nedd1, Nedd9, Neto2, Neurl1a, Neurog2, Nfatc1, Ngly1, Nhej1, Nhs, Nin, Nipbl, Nkapl, Nkd1, Nkx2-2, Nkx2-2os, Nkx3-1, Nkx6-2, Nmd3, Nme2, Nop2, Nox4, Npas4, Npc1, Npr3, Nptx1, Nr2c1, Nr2e1, Nr3c1, Nr4a3, Nrbp2, Nrcam, Nrk, Nrn1, Nrp2, Nsg1, Ntn4, Ntrk2, Nuak1, Nudt3, Nup107, Nxph3, Ocln, Odf2, Orai1, Orai2, Orc2, Osgin2, Ostm1, Otud5, Otud7b, Ovca2, P2ry1, P4ha1, Pabpc1, Pabpc5, Pacsin1, Pacsin3, Paics, Pak4, Pak6, Pan3, Papolg, Pard6b, Parp6, Patz1, Pax2, Pcbp3, Pcdh1, Pcdh17, Pcgf3, Pcnp, Pde4a, Pdgfa, Pdgfd (PMID 35295148)
- Pdgfra, Pdha1, Pdik1l, Pdzrn3, Penk, Pepd, Pfkp, Pgam1, Pgap1, Pgp, Phf19, Phf23, Phldb3, Phyhipl, Piga, Pigp, Pigs, Pigw, Pih1d1, Pik3cb, Pinx1, Pip4k2c, Pip4p1, Pisd-ps2, Pitx2, Pkp1, Pkp2, Bloc1s6, Plec, Plek2, Plekhg4, Plxdc1, Plxnc1, Pold1, Polr2a, Polr2m, Por, Pou2f1, Pou4f1, Ppdpf, Ppm1g, Ppp1r12a, Ppp1r21, Ppp1r8, Ppp2r5c, Ppp2r5e, Ppp3cc, Ppp3r1, Ppp6r3, Prc1, Prdm11, Prdm16, Prickle1, Prkab2, Prkacb, Prkag2, Prkch, Prkd1, Prkd2, Plpbp, Prox1, Prpf8, Prpsap1, Prr3, Psma3, Psmc3, Psmg1, Pten, Ptger3, Ptk2, Ptma, Ptp4a2, Ptprj, Ptprm, Pwwp3a, Pygo1, Pygo2, Pym1, Rab43, Rab4b, Rabgap1, Rabgap1l, Ranbp6, Rap1gds1, Rap2b, Rap2c, Rasa1, Rasa3, Rasef, Rasgrf2, Rasgrp2, Rasl11b, Rassf3, Rbbp7, Rbbp8, Rbfox2, Rbm15, Reep1, Reep4, Reep5, Reln, Rffl, Rfx5, Rfxap, Rgmb, Rgp1, Rhcg, Rhobtb3, Rhoc, Rhoq, Rims1, Rit1, Rnd3, Rnf113a2, Rnf139, Rnf19a, Robo3, Rogdi, Rpl10a, Rpl13a, Rpl31, Rpl39, Rpp21, Rps21, Rps6ka3, Cnot9, Rreb1, Rspo1, Rtkn2, Rundc1, Rusc1, Rybp, S1pr3, Sash1, Satb1, Scly, Scube3, Sec16a, Secisbp2, Sema6c, Serinc5, Sertad1, Sertad2, Sesn1, Setbp1, Setd1a, Sfpq, Sfxn1, Sgk1, Sh3bgrl3 (PMID 35295148)
- Sh3bp2, Sh3rf3, She, Shisa4, Shisa6, Shisa9, Shoc2, Shroom2, Shroom4, Siah1b, Sike1, Sipa1l1, Sirt5, Six2, Skor2, Slbp, Slc12a6, Slc16a9, Slc17a7, Slc19a1, Slc1a4, Slc25a33, Slc2a13, Slc30a4, Slc35f5, Slc39a13, Slc3a2, Slc43a2, Slc45a1, Slc5a8, Slc6a2, Slc6a4, Slc7a2, Slc7a6, Nherf1, Slc9a6, Slf2, Slitrk3, Slitrk4, Slk, Prelid3a, Smad2, Smad3, Smad5, Smad6, Smagp, Smap2, Smarcd3, Smndc1, Smo, Smpd4, Sms, Snora52, Snora68, Snord55, Snord82, Snrk, Snx4, Snx8, Socs1, Socs2, Sorcs2, Sord, Sort1, Sowahd, Sox11, Sox4, Sox6, Sp8, Spcs1, Spdya, Sphk1, Spo11, Spred1, Sptan1, Sqor, Srebf1, Srp19, Srp54a, Srsf9, Ssbp2, Ssr3, St14, Stag2, Stim1, Stimate, Stk32a, Stox1, Strip2, Strn, Stxbp5, Sugp2, Sugt1, Supt16, Supt3, Supt4a, Sv2b, Sv2c, Svip, Sycp2, Syn2, Syncrip, Synrg, Syp, Syt17, Tab3, Taf2, Tal1, Taldo1, Tasp1, Tbc1d1, Tbc1d5, Tbca, Tbcc, Tbk1, Tcf12, Tcf7, Tcp11, Tead3, Tecpr1, Tecr, Tef, Tenm4, Tex264, Tfap2a, Tgfb1, Tgfbi, Tgfbr1, Tgif2, Thoc7, Tigd3, Timm8a1, Tmc7, Tmed4, Tmem117, Tmem123, Tmem131, Tmem132e, Tmem158, Tmem164, Tmem191, Tmem237, Tmem47, Tmem54, Tmem86a, Tmod1, Tmpo, Tmprss12, Tnrc18, Tob2 (PMID 35295148)
- Tor2a, Tox, Tpm2, Tppp3, Tram1l1, Trib1, Trim28, Trpm3, Tshz3, Tspyl2, Ttc28, Emc2, Ttl, Tubb4b, Tubb6, Tvp23b, Txlna, Txlng, Txn1, Txn2, Tyro3, U2af2, Uba2, Ubac2, Ubap2l, Ube2c, Ube2g1, Ube2o, Ube2q2, Ube2ql1, Ube2r2, Ube2v1, Ubl4a, Ubtf, Ulk2, Unc5c, Upf3a, Urgcp, Ush1g, Usp4, Utp14b, Uvrag, Vamp2, Vamp3, Vash2, Vax1, Vcpkmt, Vegfa, Vegfb, Vgf, Vim, Vps13a, Vps13d, Vsig10, Vwa2, Vwc2, Wac, Wbp4, Wdfy3, Wdr12, Wdr20, Wdr35, Wdr45b, Wdr91, Wipi1, Wnt10a, Wnt2b, Wnt7a, Wnt9b, Wwc2, Xkr4, Xpo6, Yap1, Yes1, Ylpm1, Ywhag, Zbtb14, Zbtb44, Zbtb7a, Zbtb7b, Zbtb7c, Zc3h13, Zc3h18, Zc3h6, Zcchc10, Zdhhc21, Zdhhc22, Zdhhc5, Zdhhc7, Zdhhc8, Zeb1, Zfp14, Zfp280c, Zfp316, Zfp39, Zfp395, Zfp423, Zfp428, Zfp462, Zfp507, Zfp516, Zfp52, Zfp687, Zfp768, Zfp787, Zfp945, Zfp964, Zhx2, Zfp512b, Znhit2, Znrf3, Zrsr2, Zswim6, Zxdc, Zyx (PMID 35295148)

Titanium dioxide affects the expression of mRNA:
- Acox2, Acsm1, Acta2, Acvr1c, Adam8, Adamts8, Adamts9, Adgrl3, Adgrl4, Afap1l1, Agr2, Ahsg, Ak1, Akr1c18, Akr1c6, Alb, Aldh3b2, Aldh6a1, Aldob, Ambp, Anp32a, Anxa8, Apoa2, Apoc1, Apoh, Aqp4, Armc3, Azin1, Barx2, Bok, C4b, Calca, Calcrl, Ca13, Ca8, Dnaaf19, Ccdc13, Ccdc17, Ccdc181, Ccdc39, Ccdc40, Ccdc74a, Ccdc78, Ccdc81, Ccdc88c, Ccl12, Ccna1, Ccno, Ccrl2, Cd14, Cd1d1, Cd209b, Cd36, Cdh5, Cdhr4, Celsr1, Ces1c, Cetn4, Cfap100, Cfap43, Cfap65, Cfap91, Cgref1, Chil3, Chpt1, Cibar2, Cimap1b, Cimip2b, Cldn15, Cldn22, Clec14a, Clec1b, Clic6, Clip4, Clstn2, Cp, Crb2, Crls1, Cxcl17, Cyp2d26, Cyp2s1, Cyp3a41a, Cytl1, Dach1, Dmkn, Dnaaf4, Dnah2, Dnah9, Dnai4, Dync2i1, Ear3, Ednra, Efhb, Efhc1, Ehf, Elf3, Elof1, Endog, Enkd1, Enkur, Entpd2, Epha4, Erdr1x, Erg, Erich2, Fabp4, Fam161a, Fam220a, Fbp1, Fcgbp, Fetub, Ffar2, Fgb, Fhad1, Flrt3, Fmod, Fpr2, Fras1, Fsip1, Galnt16, Galnt3, Gas6, Ggt6, Ghr, Gimap5, Gjb2, Glb1l2, Gpm6a, Gpx2, Grp, Gvin1, Hbb-b1, Hebp1, Hlf, Hoxa7, Hpgd, Icam1, Icos, Ifitm1, Igfbp5, Il13ra1, Immp2l, Iqcg, Irx2, Itpka, Itprid1, Katnal2, Kit, Klhdc9, Krtap17-1 (PMID 23557971)
- Ldlrad1, Lgals2, Lgi2, Lrg1, Lrrc23, Lrrc34, Lrrc46, Lrrc51, Lrrc56, Lrrc71, Lrrn4, Ltb4r1, Ly6g6e, Lypd6b, Malat1, Mapk13, Mars1, Mbl2, Mcpt4, Mdh1b, Meg3, Mfsd2a, Mfsd6l, Mgat3, Mgst2, Mlph, Mns1, Mok, Morn1, Morn5, Mst1, Muc1, Muc16, Muc20, Muc4, Mug1, Mup1, Mup3, Myb, Mycbpap, Myct1, Myh7, Nek5, Ngfr, Nkain4, Nop53, Notch4, Nphp4, Npr3, Nr3c1, Ntrk2, Odad4, Oscp1, Pakap, Pamr1, Pard6g, Pcdh12, Pcdhga7, Pes1, Pglyrp1, Phldb2, Pih1d2, Pisd-ps1, Pitpnc1, Plaat3, Plk5, Pnpla2, Ppbp, Ppp1r14d, Ppp1r3d, Ppp1r42, Ppp2r2c, Prdm8, Prom1, Psap, Ptgr1, Ptms, Rarres2, Rec8, Reep1, Ribc1, Rnase4, Rnf128, Ropn1l, Rsph9, Ryr2, S100a14, Saxo2, Saxo4, Sbsn, Sec14l3, Serpina1d, Serpina9, Serpinc1, Sfrp2, Six1, Slc16a11, Slc16a3, Slc67a1, Slco1b2, Smim5, Sox11, Spag17, Spdef, Srrm2, Steap1, Syne4, Tex26, Tjp3, Tmc5, Tmem100, Tmem107, Tmem151a, Tmem178, Tmem213, Tmem54, Tnnt3, Tns1, Treml1, Trp63, Trp73, Tspan1, Ttc39a, Ttll6, Ttyh3, Upk3b, Vill, Vwa3b, Wdr31, Zbbx, Zfp474, Zmynd10 (PMID 23557971)
- Acsl1, Agap1, Akr1b8, Ambn, Ankrd12, Ankrd26, Anln, Ap2b1, Apbb2, Arf4, Arhgef12, Arpp19, Asph, Atp6v1g1, Atp7b, Bdkrb2, Brms1, C1qa, C1qtnf12, C1ra, C2, Camsap2, Capn15, Ca3, Card10, Cavin2, Ccnb2, Cdca8, Cebpb, Ch25h, Cntf, Col6a1, Ctnnb1, Ctsk, Cul7, Cxcl3, Cycs, Depdc1a, Deptor, Dll1, Dnase2a, Dpep1, Dtx4, Dusp11, Dusp6, Elp4, Eny2, Fgf1, Fignl1, Flcn, Foxf1, Foxk2, Fxr1, Gabrp, Gata2, Havcr2, Hipk1, Huwe1, Igkv12-46, Iglv1, Incenp, Ipmk, Itga1, Itgal, Kif22, Klf3, Kras, Laptm4a, Lcn2, Lcp2, Lfng, Lig1, Lpar1, Lrrc42, Mageh1, Mcf2l, Mcoln2, Mdh1, Mfap1a, Mospd1, Mrps17, Msln, Ncapg2, Notch1, Nsmce1, Ntrk3, Nup54, Orm1, Osmr, Pafah1b1, Palmd, Pank2, Pard3, Pcdh7, Pcnx1, Pdgfd, Pdzd2, Pfkfb2, Pigr, Pik3cg, Plekha1, Pnrc2, Poc1b, Prc1, Prim2, Ptgfrn, Ptgr2, Ptpn23, Pttg1, Pura, Pygl, Qki, Rab3ip, Rabac1, Racgap1, Rapgef5, Rbak, Rbp4, Reck, Recql, Retnla, Ric8b, Rnf103, Rps27l, Rrm2, Rtn4ip1, Rufy3, S100b, Samd14, Sap30bp, Sbno2, Scd1, Senp2, Sf3a2, Sft2d2, Shcbp1, Slamf6, Slamf8, Slc22a5, Slc25a29, Slc31a1, Slc38a2, Slc39a14, Slco1a5, Snx13, Snx6, Sparcl1, Spast, Sptbn1, Ssbp1 (PMID 17656681)
- Steap2, Stk4, Stox2, Stt3a, Stt3b, Sytl2, Tab1, Taf4b, Taok1, Tapbp, Tgm2, Tmem144, Tnnt2, Top2a, Tpmt, Tpx2, Tspan9, Ttk, Ubxn4, Ucp3, Ugt8a, Vldlr, Xiap, Yap1, Zbed3, Zfp275, Zscan22 (PMID 17656681)
- Alyreffm9, Arhgap27, Catsperg2, Cdc7, Cpt1b, Crygc, Cwc22, Cyp2w1, Cyp4f14, D7Ertd183e, Dio1, Disp2, Dleu2, Dusp19, Fam3d, Flt3l, Frmd7, Gdnf, Gltpd2, Gpr31b, Gsdmcl1, Gstm6, Igtp, Il10, Il5, Itpripl2, Loxl2, Mamstr, Map3k9, Mbnl3, Mdga1, Mical2, Mis18bp1, Mrtfb, Nr4a3, Or2h2c, Or51ac3, Pck2, Pdlim5, Pgm3, Pilra, Pom121l2, Prok1, Prss33, Rbm33, Rptor, Shisa3, Slc16a4, Slc5a11, Spata2l, Spdl1, Spp1, St6gal1, Sugct, Tbp, Tcstv5a, Tenm1, Tmem220, Cdc50b, Uba1y, Vmn1r233, Vmn1r58, Xist, Xlr4b, Zar1l (PMID 35295148)
- Ankfn1, Dbx1, Fanci, Ghrhr, Gja10, Gpr37l1, Klra8, Lrrc9, Or10al6, Or10d5, Or13n4, Or2ak4, Or2t26, Or3a1b, Or6c88, Pepf, Platr9, Rtn4r, Sez6l, Spag6l, Tekt5, Veph1, Vmn1r217, Zfp944 (PMID 29264374)
- Amz1, Ctss, Cxadr, Dbp, Dusp8, Edn2, H2-K1, Ifi27, Ifi44, Iigp1, Nfil3, Oas2, Phf11, Rgs2, Rtp4, Tinag (PMID 27760801)
- Ccl3, Cxcl10 (PMID 29128614)
- Mir182, Mir96 (PMID 29247641)

Titanium dioxide results in decreased methylation of promoter alternative form:
- Aamp, Abca3, Abhd11, Abhd17b, Abraxas2, Acaa2, Aco2, Acp2, Acss2, Actg1, Actr1a, Adamtsl5, Akt1s1, Alg12, Ampd2, Anapc16, Ankrd27, Ap2b1, Apaf1, Aph1a, Arhgap17, Arhgap21, Arl10, Arl13b, Arl5b, Arl6ip6, Atad2, Atg2a, Atm, Atp5f1d, Atp6v1g2, B9d2, Bag6, Banf1, Banp, Bbs9, Bcl6b, Bet1l, Brat1, Btd, Cab39l, Cacnb1, Camk2n2, Caskin2, Casp9, Cbx3, Cbx5, Ccdc107, Ccdc127, Ccdc158, Cep83, Cdc26, Cdca8, Cdk5, Cdk8, Cdkn1c, Cenpc1, Cenpk, Cep290, Cep95, Ckmt1, Clcn2, Cnn2, Cnot7, Coro7, Cox19, Cox5b, Cpne3, Crb3, Cript, Crlf3, Cryzl1, Cwc27, Ddb1, Ddit3, Ddrgk1, Ddx24, Ddx42, Ddx49, Ddx5, Ddx51, Ddx54, Deaf1, Derl2, Desi1, Dffa, Dgka, Dido1, Dio3, Dnajb11, Dnajb4, Dnajc16, Dnajc22, Dnajc8, Dnm1, Cbarp, Dpysl2, Dtymk, Duoxa2, Dusp18, Dusp3, Eaf2, Ebna1bp2, Ece2, Echs1, Eif1a, Eno3, Ercc8, Espn, Evc, Exosc8, Fads6, Pheta2, Retreg2, Fam78b, Fanci, Fancm, Fastkd3, Fbh1, Fbxo2, Fbxo44, Fgd6, Fgf22, Fh1, Fhl3, Fip1l1, Fkbp8, Foxl2os, Frs3, Fyttd1, Fzd3, Fzr1, Gabarapl2, Gabrg3, Galc, Gamt, Gas5, Ggps1, Gigyf1, Git1, Gmfb, Gmfg, Gpc2, Gpr108, Gpr180, Grik5, Gstcd, Gtpbp6, Gys1, H1f1 (PMID 35295148)
- H2-K2, Hadhb, Haus1, Hdac3, Hdgfl2, Heatr5b, Hemk1, Hirip3, Hk1, Hmg20b, Hnrnpc, Hnrnpdl, Hook2, Hoxa4, Hspe1, Hycc2, Ift122, Ift20, Igf2, Il4i1b, Ing1, Irx5, Iscu, Isg20l2, Itpkc, Izumo4, Jkamp, Jmjd4, Jmjd6, Kctd21, Kdelr3, Kdm1b, Kdm5a, Kdm5b, Kif4, Klc3, Klhl29, Kmt2c, Lca5l, Lcmt1, Leprotl1, Lmf1, Lnx2, Lrrc40, Lrrc42, Lrrc46, Lrrc63, Lrwd1, Luc7l3, Lyrm7, Lyzl4, Maf1, Map1lc3b, Map2k3, Mcm4, Mdc1, Mecr, Med12, Med21, Med25, Mepce, Ntmt1, Mir212, Mir684-1, Mir92b, Mmab, Mms19, Mok, Morc2a, Mpst, Mre11a, Mrpl18, Mrpl37, Mrpl41, Mrpl51, Mrpl57, Mrpl9, Mrps18b, Mrps18c, Mrps7, Mtbp, Mthfd1, Mthfr, Mthfsd, Mtor, Mttp, Mutyh, Mvb12a, Myo9a, Nab2, Nabp2, Naga, Ncapd2, Ndrg2, Ndufaf3, Ndufb8, Ndufs2, Ndufs6, Ndufv2, Neurl4, Nfkbid, Nipa2, Nipal3, Nkiras1, Npat, Npy5r, Nr3c2, Nt5c3b, Nthl1, Nudt6, Opn3, Ostf1, Otx2, P3h4, Pask, Pax6, Pax6os1, Pcna, Pde6d, Pex12, Pfdn6, Pfn1, Phrf1, Phtf2, Pi4k2a, Pip5k1a, Pitx3, Plaat5, Plekhj1, Plk5, Plrg1, Pms1, Polr1g, Polr2b, Polr2h, Polr3c, Polr3d, Polr3f, Ppil3, Ppil6, Ppm1j, Ppp1ca, Ppp1r10, Ppp1r14a, Ppp1r14b, Ppp1r16a, Ppp4r1l-ps, Prkra, Prpf40b, Prpf6 (PMID 35295148)
- Psmd12, Psph, Ptges2, Ptrh1, Purg, Pusl1, Qdpr, R3hdm1, Rab13, Rabgap1, Rbks, Rdh10, Rgs9bp, Ric8a, Rmi1, Rnd2, Rnf126, Rnf208, Rnf31, Rnf44, Rnf5, Rpa3, Rpl28, Rpl30, Rpl35a, Rpl36al, Rpl37, Rps12, Rps29, Rsf1, Rtbdn, Rtca, Rtn4rl1, Rwdd2a, Safb2, Samd10, Samd4b, Scaf1, Scn4b, Sec22c, Sec23b, Sec24c, Septin10, Sesn1, Setd5, Sez6, Sfrp4, Sgtb, Sh3bp5l, Sh3gl1, Shpk, Sirt2, Slc10a7, Slc25a11, Slc25a23, Slc31a1, Slc37a3, Slc52a2, Slc8b1, Smarcd2, Smc1a, Snhg10, Snrnp25, Sox8, Speg, Spryd3, Srd5a1, Srek1ip1, Srsf2, Srsf7, Ss18l2, Ssbp4, Ssr4, Ssrp1, St13, St7l, Stk10, Styxl1, Surf4, Taf15, Taok3, Tatdn1, Tbc1d13, Tbcb, Tbck, Tcea2, Tdrd1, Thap2, Thop1, Tlcd3b, Tle6, Tlx2, Tma7, Tmed5, Slc38a12, Tmem129, Tmem130, Tmem59l, Tmem62, Tmem68, Tmtc3, Tmub1, Tnfaip1, Tom1l2, Tomm6, Top3b, Tpmt, Tprg1l, Trappc4, Trrap, Ttc16, Tubb5, Tug1, Twnk, Txndc16, Txndc17, Txnl4b, Ubald1, Ube2d3, Ube2t, Ubtd1, Upf2, Uqcrq, Usp35, Usp5, Uxt, Vezt, Vps13c, Vps37a, Wasf1, Wdr25, Wdr81, Ntaq1, Whamm, Wrap73, Xpnpep3, Yars1, Yif1a, Yif1b, Ykt6, Zbtb1, Zbtb37, Zbtb5, Zdhhc24, Zfc3h1, Zfp106, Zfp524, Zfp574, Zfp839, Zfr2 (PMID 35295148)
- Zfyve21, Zic2, Zswim3 (PMID 35295148)

Titanium dioxide results in decreased methylation of enhancer:
- Actrt3, Ahdc1, Ankrd45, Anp32e, Atp5pd, Avp, Azin2, B4galnt2, Barx1, Bhlhe40, Bmi1, Btrc, Cbx5, Cdh15, Cdkn2c, Cep76, Cmtm7, Copz2, Cpeb3, Creb3l1, Crtap, Eif3f, Emx2, Enpp7, Epha10, Etfb, Fcgr1, Fezf2, Figla, Fmnl1, Fndc3a, Fos, Foxa1, Foxd2, Foxd4, Gbx2, Grb7, Gys2, H3f3a, Hand1, Haus2, Hlx, Hmx1, Hoxa11os, Hoxb13, Hoxc12, Hoxd3, Hspb7, Cilk1, Id1, Id3, Ier2, Iglon5, Irx3, Isl2, Kazald1, Klhdc10, Kncn, Lbx1, Lcn4, Llgl2, Lyl1, Map4k3, Marchf5, Meis1, Meis2, Mier3, Mir124a-3, Mir320, Mir9-2, Mir9-3, Msx1, Msx2, Myoz1, Naprt, Nhlrc1, Nkx2-3, Nkx6-1, Nog, Notch3, Nr2f2, Nrn1, Or9e1, Otx1, Pecr, Pias4, Pkm, Plpp6, Pou3f2, Ppp1r42, Prrt1, Pth2, Rab11fip3, Rab2b, Ralgps1, Rasa2, Rhbg, Rn4.5s, Scarb1, Scarf2, Scarna2, Scd3, Scn8a, Sertad4, Sfxn3, Shf, Ski, Slc16a2, Slc17a7, Slc43a1, Slc9a3, Sox14, Sox21, Sptlc2, Suox, Tafa3, Tank, Tbr1, Tbx1, Tbx2, Tfap4, Tmed11, Tmem44, Trim27, Uncx, Utp3, Vmn1r42, Vwa3a, Wdr5, Ywhag, Zfp213, Zfp329, Zfp382, Zfp423, Zfp619, Zfp747, Zic3, Zkscan7 (PMID 35295148)

Titanium dioxide results in increased methylation of promoter alternative form:
- Abhd12, Acad8, Acp1, Adam9, Aldh7a1, Alg11, Arl3, Asb3, Ascc2, Asphd1, Atad2b, Caskin1, Casp3, Ccdc12, Cds2, Chchd7, Chst13, Dazap1, Dbi, Ddx5, Dedd2, Depdc5, Dnajb3, Dnajc22, Dnttip1, Dok1, Dolk, Dus3l, Efs, Erich1, Exoc8, Pheta1, Fam114a1, Sir2l1, Pimreg, Fbxl8, Fbxo42, Fbxo7, Fkbp6, Gde1, Gemin7, Ggt7, Gpr3, Gtpbp1, Haus2, Hdgfl2, Hes2, Hic1, Hint1, Hmg20b, Hnrnph3, Ing1, Ing5, Insrr, Iqck, Kifc2, Klc3, Krcc1, Lig4, Lnx2, Lyrm7, Mageb3, Mir339, Mir684-1, Mob1a, Mov10l1, Mthfsd, Mvk, Nfkbie, Nipal3, Nme7, Ntrk1, Opn3, Palm3, Pcgf1, Pias4, Pigw, Pik3r2, Pitpnc1, Plagl2, Plekho2, Pnkd, Ppil1, Ppp1r3f, Ptpn21, Pxmp2, Rbbp4, Ripk1, Rnf41, Rpl30, Rxrb, Samd4b, Sbds, Scamp2, Senp8, Septin10, Sesn1, Setd3, Sh3gl1, Skic2, Slc7a5, Sox8, Suds3, Szrd1, Tatdn3, Tdrd5, Tex12, Tigd5, Tle6, Tm2d2, Tmem134, Tmem38a, Trip10, Tsga10, Uba3, Ube2q1, Unc13a, Xpo7, Xrcc1, Xrra1, Yod1, Zbtb42, Zfp553, Zpbp2 (PMID 35295148)

Titanium dioxide affects the methylation of gene:
- Abhd15, Acta1, Amd2, Anapc5, Ankrd9, Anks1, Arpc4, Bcl11a, Bsn, Cadm1, Carhsp1, Ccdc102a, Cdc42bpb, Cdkn1b, Chrd, Cmtm3, Daxx, Dazl, Disp1, Dlx3, Duoxa2, Ebp, Epha7, Epm2a, Epn3, Espn, Exoc3l, Ezh2, F2r, Flnc, Foxd2, Foxo1, Gab1, Gcnt4, Gfm2, Ggnbp2, Gimap1, Golga4, Gpr160, Gtf2f2, Hapln2, Hgh1, Jpt1, Igsf9b, Ilf2, Irgc, Jakmip3, Kcnh6, Kif26a, Lhx1, Lmtk2, Lrrc8a, Lrrcc1, Lsm7, Slc61a1, Mmp23, Mocs3, Mpv17l2, Mtcp1, Neurl3, Nfix, Nmnat2, Nptxr, Nr3c2, Nrip1, Nrtn, Nup133, Olig1, Or2i1, Ormdl1, Pdf, Pex14, Pgpep1, Pik3r4, Pmpcb, Pnkd, Ppp1r14c, Ppp2r1a, Prpsap1, Pum1, Pus1, Ralgds, Ror2, Rprd1b, Rsbn1, Rsrp1, Safb2, Sbk1, Septin9, Shisa3, Slc35e2, Snx20, Sstr3, St8sia2, Syf2, Tbc1d16, Tmem259, Tsku, Urb1, Wdr26, Wdr43, Wnt10b, Ykt6, Zcchc7, Zfp444 (PMID 35295148)

Titanium dioxide affects the methylation of promoter:
- Abcc4, Abl1, Adck2, Ammecr1, Ankrd28, Barhl1, Camk1d, Ccnl1, Cdadc1, Cdk5rap3, Cep350, Chd5, Etv6, Fasn, Fndc3a, Foxn4, Fst, Fzd5, Gli3, Gnas, Ism1, Jarid2, Mboat2, Nr2f1, Pcif1, Pcmtd1, Pja2, Pkn1, Rai14, Rnf144b, Rps4x, Septin7, Sh3gl2, Shc2, Slc7a4, Smarcc1, Snx19, Sox9, Sp1, Strap, Tnik, Tspan14, Vasp, Vps13b, Wnt10b, Zyg11a, Zzz3 (PMID 35295148)

Titanium dioxide results in increased methylation of enhancer:
- Arx, Barhl2, Cacng7, Cbx8, Cdh15, Cdkn2c, Copz2, Creb3l1, Dmrta2, Egr3, Fos, Foxd1, Foxe3, Gbx2, Grb7, Grm4, Gys2, Hes1, Il4ra, Irf2bp2, Isl2, Lpcat2b, Mid1, Mier3, Mir124a-3, Mir760, Mir9-3, Msx2, Nfix, Nr5a1, Otp, Rab11fip3, Rapgef1, Rpl14, Sall1, Scn8a, Sfn, Sp9, Sptlc2, Suox, Tmem183a, Tns1, Ube2v1, Xirp1, Zfp423, Zfp942 (PMID 35295148)

Titanium dioxide results in increased expression of protein:
- Ccl3, Ccl4, Csf1, Csf2, Csf3, Cxcl9, Il12b, Il13, Il1b, Il2, Il5, Il9 (PMID 23557971)
- Ccl5, Chuk, Cxcl10, Ikbkb, Il4, Lcn2, P2rx7, Ptgs2 (PMID 28646487)
- Ccl2, Cxcl2, Ifng, Il10, Il6, Tnf (PMID 19464567)
- Hif1a, Hmox1, Nos2 (PMID 25406100)
- Alpl, Oga (PMID 27760801)
- Bax, Cycs (PMID 20381595)
- Crp, Icam1 (PMID 30626778)
- Ddit3, Hspa5 (PMID 31298478)
- Becn1 (PMID 29792337)
- Cyp19a1 (PMID 24241477)
- Gpt (PMID 19156710)
- Mki67 (PMID 29128614)
- Saa3 (PMID 21259345)

Titanium dioxide analog results in increased expression of mRNA:
- Aff4, Agap1, Ankmy2, Ap2b1, Chka, Ddx3y, Dido1, Dpysl2, Dync1h1, Egr2, Eif4ebp2, Erich5, Fem1b, Gsdmc2, Ifngr2, Irs2, Khsrp, Klf6, Mcmbp, Metrnl, Ntn3, Pou2f1, Ppnr, Prf1, Ralgapb, Rbm47, Rhbdl2, Rrbp1, Slc38a2, Tlnrd1, Traf6, Zfp346, Zfp36, Zxda (PMID 25111187)

Titanium dioxide analog results in decreased expression of mRNA:
- Aif1, Anapc13, Atp5f1e, Bloc1s1, Bola2, Casp4, Ccl12, Cox20, Cox6b1, Cox7a1, Cox7b, Itgb3bp, Lst1, Mrpl33, Mrpl52, Mrps21, Ndufa3, Nop10, Rgs1, Rpl31, Rpl35, Rpp21, S100a1, S100a4, Sec61g, Serf1, Snrpd2 (PMID 25111187)

Titanium dioxide results in decreased expression of protein:
- Gclc, Hmox1, Nfe2l2, Nqo1 (PMID 28780322)
- Grin1, Grin2a, Grin2b, Grm2 (PMID 25411160)
- Cd274, Icam1 (PMID 36528116)
- Pparg, Tff1 (PMID 28646487)
- Bcl2 (PMID 20381595)
- Cyp17a1 (PMID 24241477)
- Vegfa (PMID 23557971)

Titanium dioxide affects the methylation of enhancer:
- Alkbh3, Dll4, Ier5l, Repin1, Snx10, Utp14a (PMID 35295148)

Titanium dioxide results in increased activity of protein:
- Casp3, Casp9 (PMID 20381595)
- Mapk1, Mapk3 (PMID 19695278)
- Cat (PMID 25129858)
- Gls (PMID 25411160)

Titanium dioxide affects the methylation of promoter alternative form:
- Dnajc14, Gtpbp2, Tlnrd1, Nfkbib, Rassf7, Rplp2 (PMID 35295148)

Titanium dioxide analog results in increased expression of protein:
- Bax, Lamp2, Map1lc3b, Sod1, Traf6 (PMID 25111187)

Titanium dioxide results in increased phosphorylation of protein:
- Eif2s1, Rela (PMID 31769605)
- Mapk1, Mapk3 (PMID 28646487)
- Irs1 (PMID 31298478)

Titanium dioxide analog results in increased phosphorylation of protein:
- Map2k1, Map2k2, Mapk1, Mapk3, Raf1 (PMID 25111187)

Titanium dioxide results in increased expression of:
- Ccl3, Il6, Tnf (PMID 19897006)

Titanium dioxide results in increased secretion of protein:
- Il1b, Il6 (PMID 27216632)
- CXCL8 (PMID 30626778)

Titanium dioxide analog results in increased secretion of protein:
- Il1b, Il6, Tnf (PMID 25111187)

Titanium dioxide results in decreased phosphorylation of protein:
- Akt1 (PMID 31298478)

Titanium dioxide results in increased cleavage of protein:
- Atf6 (PMID 31298478)

Titanium dioxide results in decreased activity of protein:
- Glul (PMID 25411160)

Titanium dioxide affects the activity of protein:
- Plk1 (PMID 19695278)

Titanium dioxide results in increased mutagenesis of exon:
- Trp53 (PMID 25129858)

Titanium dioxide results in increased expression of protein alternative form:
- Xbp1 (PMID 31298478)

Titanium dioxide results in increased splicing of mRNA:
- Xbp1 (PMID 31298478)

Interactions in context:
- [titanium dioxide co-treated with Azoxymethane co-treated with Dextran Sulfate] results in increased expression of ABAT mRNA (PMID 29950665)
- [titanium dioxide co-treated with Azoxymethane co-treated with Dextran Sulfate] results in decreased expression of ABCA1 mRNA (PMID 29950665)
- [titanium dioxide co-treated with Azoxymethane co-treated with Dextran Sulfate] results in decreased expression of ABCA17 mRNA (PMID 29950665)
